MNXR145331: fatty-acid synthase system

Reaction: hexadecanoate (MNXM108) + 7 CO2 (MNXM13) + 14 NADP(+) (MNXM5) + 8 CoA (MNXM727276) = acetyl-CoA (MNXM1104266) + 7 malonyl-CoA (MNXM1106093) + 14 NADPH (MNXM738702)
Not balanced or not checked.
EC numbers: 2.3.1.85 (fatty-acid synthase system)

The same reaction in each source database:
- SABIO-RK 6701: 14 H+ + 14 NADPH + Acetyl-CoA + 7 Malonyl-CoA = 14 NADP+ + 8 Coenzyme A + 7 CO2 + Palmitate
